# RIPOR3
Organism: Homo sapiens
Identifier: Q96MK2
Protein name: RIPOR family member 3

Regulation collected from pathway and interaction resources:
ESR1 (Estrogen receptor) regulates transcription of RIPOR3 [HTRIdb, PAZAR, ReMap, DoRothEA confidence B; PMID 18414489]
Binding partners, no direction known: RHOA [HINT, HuRI, IntAct; PMID 33961781, 32296183]

Intercellular roles and location: intracellular